Slc35d1 (MGI:MGI:2140361)
Organism: Mus musculus
Type: Gene Ontology causal activity model

Annotated activities:
- Slc35d1 acts causally upstream of or within embryonic skeletal system development [mutant phenotype: PMID 17952091]
- Slc35d1 acts causally upstream of or within pyrimidine nucleotide-sugar transmembrane transport [direct assay: PMID 17952091]
- Slc35d1 acts causally upstream of or within chondroitin sulfate proteoglycan biosynthetic process [mutant phenotype: PMID 17952091]
- Slc35d1 has pyrimidine nucleotide-sugar transmembrane transporter activity [direct assay: PMID 17952091]
Other statements:
- Slc35d1 (located in endoplasmic reticulum) [direct assay: PMID 17952091]